EC 1.3.1.60: dibenzothiophene dihydrodiol dehydrogenase (BRENDA)
Reaction: cis-1,2-dihydroxy-1,2-dihydrodibenzothiophene + NAD+ = 1,2-dihydroxydibenzothiophene + NADH + H+
Class: Oxidoreductases > Acting on the CH-CH group of donors > With NAD+ or NADP+ as acceptor
Synonyms: 1,2-dihydro-1,2-dihydroxybenzoate dehydrogenase, cis-naphthalene dihydrodiol dehydrogenase, naphtalene dihydrodiol dehydrogenase

Protein:
- Pseudomonas sp., Pseudomonas sp. C18, Pseudomonas putida [Laborde 1977, Denome 1993]

Substrates and products:
- cis-1,2-dihydroxy-1,2-dihydrodibenzothiophene + NAD+ -> dihydroxydibenzothiophene + NADH; Pseudomonas sp., Pseudomonas sp. C18, Pseudomonas putida [Laborde 1977, Denome 1993]

Names used:
- naphtalene dihydrodiol dehydrogenase; Pseudomonas putida [Denome 1993]

References:
[Laborde 1977] Laborde, A.L; Gibson, D.T. Metabolism of dibenzothiophene by a Beijerinckia species (1977), Appl. Environ. Microbiol., 34, 783-790.
[Denome 1993] Denome, S.A.; Stanley, D.C.; Olson, E.S.; Young, K.D. Metabolism of dibenzothiophene and naphthalene in Pseudomonas strains: complete DNA sequence of an upper naphthalene catabolic pathway (1993), J. Bacteriol., 175, 6890-6901.